PSME3: pathway-derived functional interactions
Reactome functional interaction network. Organism: Homo sapiens.

PSME3 is functionally linked, without direction, to [same complex, shared input] PSMA1, PSMA2, PSMA3, PSMA4, PSMA5, PSMA6, PSMA7, PSMB1, PSMB2, PSMB3, PSMB4, PSMB5, PSMB6, PSMB7.